Text mining of the figure suggests these Homo sapiens genes: IKBKE, ITCH, RASSF6, TFAP2C, CRB3, MST1, S100A1, AJUBA, FBXW7, PML, EGR1, RHOA
Text mining of the figure suggests these Mus musculus genes: Ikbke, Itch, Rassf6, Tfap2c, Lats1, Lats2, Crb3, Mst1, S100a1, Ajuba, Fbxw7, Pml, Egr1, Rhoa

Caption: Many molecules regulate apoptosis and Hippo-YAP signaling pathway. Anti-apoptotic molecules are indicated in blue, whereas pro-apoptotic molecules are indicated in green. Most anti-apoptotic molecules, such as metastasis associated lung adenocarcinoma transcript 1 (MALAT1), serine/threonine kinase 38 like (STK38L), inhibitor of nuclear factor kappa B kinase subunit epsilon (IKBKE), Itch, S100 calcium-binding protein A1 (S100 A1), Ajuba, transcription factor AP-2 Gamma (TFAP2C), WW domain binding protein 5 (WBP5), lncRNA PCGEM1, Ras homolog gene family, member A (RhoA), usually allow YAP to enter the nucleus to interact with TEA domain (TEAD) family transcription factors and to activate the expression of anti-apoptotic genes. Some molecules, such as cAMP response element-binding protein (CREB) and forkhead box protein A1 (FoxA1) inhibit cell apoptosis by inducing the transcription of the YAP gene. In addition, deltaNp63 can suppress YAP gene expression to impair p73-mediated apoptosis. However, the role of deltaNp63 in YAP gene expression is still a matter of controversy. Moreover, Calcium-binding tyrosine phosphorylation-regulated protein (CABYR-a and CABYR-b, CABYR-a/b) and phosphatidylinositide 3-kinase (PI3K)/protein kinase B (AKT) signaling lead to phosphorylation of YAP at serine 127 and attenuate nuclear YAP/p73-mediated apoptosis. Additionally, PI3K/AKT signaling can also suppress apoptosis by upregulate CD166 expression. Most of the pro-apoptotic molecules, such as G-protein-coupled receptors (GPCRs), cAMP-dependent protein kinase A (PKA), Crumbs-3 (CRB-3), Ras association domain family member 6 (RASSF6), AMP-activation protein kinase (AMPK), enhance apoptosis by inducing phosphorylation of YAP and thereby impairing nuclear accumulation of YAP. In addition, some pro-apoptotic molecules, such as Fbxw7, miR520c-3p, miR132, and hsa-miR-138-2-3p enhance the degradation or block the expression of YAP. In addition, RAS association domain family 1 isoform A (RASSF1A) and early growth response-1 (EGR-1) can induce pro-apoptotic genes via the YAP-p73-p300-PML complex. T bar: Inhibition. Arrow: Increase.
Paper: The Ambivalent Function of YAP in Apoptosis and Cancer. Xianbin Zhang, et al. Int J Mol Sci. 2018 Dec;19(12):3770. PMC6321280, F3
Pathway figure: Many molecules regulate apoptosis and Hippo-YAP signaling pathway
